MNXR182107: phosphatidylserine decarboxylase

Reaction: CO2 (MNXM13) + PE(20:2(11Z,14Z)/18:2(9Z,12Z)) (MNXM32611) = PS(20:2(11Z,14Z)/18:2(9Z,12Z)) (MNXM32612)
Mass and charge balanced.
EC numbers: 4.1.1.65 (phosphatidylserine decarboxylase)

The same reaction in each source database:
- ModelSEED rxn36973 (phosphatidylserine decarboxylase; PHOSPHASERDECARB-RXN.c.metaexp.CPD-8387_CPD-8401; PS decarboxylase; phosphatidyl-L-serine carboxy-lyase; phosphatidyl-L-serine carboxy-lyase (phosphatidylethanolamine-forming)): H+ + 1-(11Z,14Z-eicosadienoyl)-2-(9Z,12Z-octadecatrienoyl)-sn-glycero-3-phosphoserine = CO2 + 1-(11Z,14Z-eicosadienoyl)-2-(9Z,12Z-octadecadienoyl)-sn-glycero-3-phosphoethanolamine
- ModelSEED rxn36996 (phosphatidylserine decarboxylase; PHOSPHASERDECARB-RXN.m.metaexp.CPD-8387_CPD-8401; PS decarboxylase; phosphatidyl-L-serine carboxy-lyase; phosphatidyl-L-serine carboxy-lyase (phosphatidylethanolamine-forming)): H+ + 1-(11Z,14Z-eicosadienoyl)-2-(9Z,12Z-octadecatrienoyl)-sn-glycero-3-phosphoserine = CO2 + 1-(11Z,14Z-eicosadienoyl)-2-(9Z,12Z-octadecadienoyl)-sn-glycero-3-phosphoethanolamine
